Predicted human protein complexes, hu.MAP 2.0, confidence level 3 of 5 (1 is the highest)

Complex 02243: HEATR5A, SNX16, KIF6
Complex 02281: DNAJC2, HSPA14, EIF2A, DDX3X
Complex 02296: ANXA7, CFL2
Complex 02298: HIBADH, WDR1
Complex 02299: ZNF655, C4BPB
Complex 02315: CYTH3, CYTIP
Complex 02360: ANKRD49, FKBPL
Complex 02361: TFCP2L1, TFCP2
Complex 02388: NUP98, NXF1
Complex 02410: ATP5F1A, ATP5F1B, ATP5F1C, ATP5F1E, ATP5F1D, ATP5ME, ATP5PF, ATP5MF, ATP5MG, ATP5PO, ATP5PD, ATP5PB
Complex 02443: TAF1D, TAF1A
Complex 02451: RNF126, UBB
Complex 02455: RNASEH1, CLEC3A
Complex 02461: CAVIN1, MAGI3, TCL1B
Complex 02467: RAD54B, CPNE5
Complex 02483: STOML2, NDUFS1, NDUFA2, NDUFV2
Complex 02486: STIP1, DSTN, PDXK, FAH, RPE, AK2
Complex 02501: NCKIPSD, GAS7
Complex 02514: TBL1XR1, ANKRD11, HDAC3, NCOR1, GPS2
Complex 02515: CAMKMT, COL1A2, ERAL1
Complex 02519: RSPRY1, INF2
Complex 02543: ALOX5, RUNDC1
Complex 02549: EFNB2, EFNB1, EPHB4, SDC3
Complex 02550: TIRAP, TEP1
Complex 02552: TMEM102, GDF5
Complex 02569: TEAD3, VGLL4
Complex 02571: HSPD1, CCAR2
Complex 02574: SFT2D3, ATP2B2
Complex 02582: ALDH4A1, PGM1, FH
Complex 02589: PLS1, PLS3
Complex 02590: GPALPP1, PPIL1
Complex 02616: TTC4, GCC2
Complex 02627: NT5DC1, PGP
Complex 02637: WRAP73, ZBTB44, HDDC3
Complex 02653: SIN3B, ING2
Complex 02673: GGNBP2, ZFP41, FBLN1, LDLR
Complex 02701: NDUFA10, NDUFV1, NDUFS2
Complex 02709: HNRNPA2B1, HNRNPA1L2, HNRNPH2, HNRNPA3, HNRNPH1, HNRNPH3, HNRNPA1, HNRNPF, PTBP1
Complex 02732: TUBA1C, DNAJA1, TUBB6
Complex 02733: STIP1, GPX4, TWF1